Organism: Acaryochloris marina (strain MBIC 11017)

Member: Glutamyl-tRNA reductase, gene hemA (AM1_5760), UniProt B0BZF9, EC 1.2.1.70
  (S)-4-amino-5-oxopentanoate + tRNA(Glu) + NADP(+) = L-glutamyl-tRNA(Glu) + NADPH + H(+) [RHEA:12344]
  Function: Catalyzes the NADPH-dependent reduction of glutamyl-tRNA(Glu) to glutamate 1-semialdehyde (GSA).
  Evidence for the pathway: by sequence model
Member: Glutamate-1-semialdehyde 2,1-aminomutase, gene hemL (AM1_0549), UniProt B0CC57, EC 5.4.3.8
  (S)-4-amino-5-oxopentanoate = 5-aminolevulinate [RHEA:14265]
  Cofactors: pyridoxal 5'-phosphate
  Location: Cytoplasm
  Evidence for the pathway: by sequence model

Pathway: chlorophyll biosynthesis (porphyrin-containing compound metabolism) in Acaryochloris marina (strain MBIC 11017).
